MNXR142751: Transport As Vitamin D

Reaction: calcitriol (MNXM1370932) [side 1] = calcitriol (MNXM1370932) [side 2]
Mass and charge balanced. Transport between compartments.
Compounds:
- calcitriol (MNXM1370932; chebi:17823), C27H44O3, charge 0, SMILES C=C1/C(=C\C=C2/CCC[C@]3(C)[C@@H]([C@H](C)CCCC(C)(C)O)CC[C@@H]23)C[C@@H](O)C[C@@H]1O

The same reaction in each source database:
- BiGG 1A25DHVITD3te (Transport As Vitamin D): 1-alpha,25-Dihydroxyvitamin D3 [cytosol] = 1-alpha,25-Dihydroxyvitamin D3 [extracellular]
- BiGG 1a25DHVITD3TRn (Tanslocation of 1-alpha,25-Dihydroxyvitamin D3 to nucleus): 1-alpha,25-Dihydroxyvitamin D3 [nucleus] = 1-alpha,25-Dihydroxyvitamin D3 [cytosol]
- BiGG DM_1a25dhvitd3_n (Demand for Vitamin D3): 1-alpha,25-Dihydroxyvitamin D3 [model boundary] = 1-alpha,25-Dihydroxyvitamin D3 [nucleus]
- BiGG DM_cat_c (DM cat): Calcitriol [model boundary] = Calcitriol [cytosol]
- BiGG EX_1a25dhvitd3_e (Exchange of Calcitriol): 1-alpha,25-Dihydroxyvitamin D3 [model boundary] = 1-alpha,25-Dihydroxyvitamin D3 [extracellular]
- BiGG HMR_2127 (HMR 2127): 1-alpha,25-Dihydroxyvitamin D3 [mitochondrion] = 1-alpha,25-Dihydroxyvitamin D3 [cytosol]
- VMH 1A25DHVITD3t2e: calcitriol [cytosol] => calcitriol [extracellular]
- VMH 1A25DHVITD3te: calcitriol [extracellular] => calcitriol [cytosol]
- VMH 1a25DHVITD3TRn: calcitriol [cytosol] => calcitriol [nucleus]
- VMH HMR_2127: calcitriol [cytosol] => calcitriol [mitochondrion]
